EC 1.5.8.1: dimethylamine dehydrogenase (BRENDA)
Synonyms: dehydrogenase, dimethylamine, dehydrogenase, dimethylamine (Hyphomicrobium strain X clone pUHA65/pUHB49 gene dmd precursor), dehydrogenase, dimethylamine (Hyphomicrobium strain X clone pUHA65/pUHB49 gene dmd), dimethylamine monooxygenase, DMADH
BRENDA pathways: methane metabolism
KEGG pathways: Methane metabolism; Microbial metabolism in diverse environments

Protein:
- Hyphomicrobium sp., Hyphomicrobium sp. X, Paracoccus sp., Pseudomonas putida, Pseudomonas putida ATCC 12633 [Beinert 1982, Kim 2001, Liffourrena 2010]
- X; Hyphomicrobium sp., Hyphomicrobium sp. X [Yang 1995, Steenkamp 1982, Kasprzak 1983a, Meiberg 1979, Steenkamp 1979, Large 1979, Kasprzak 1983b]

Reaction and mechanism:
- dimethylamine + H2O + electron-transfer flavoprotein = methylamine + formaldehyde + reduced electron-transfer flavoprotein (the enzyme functions as a 2:1e- transformase. The flavin component accepts two electrons from the substrate while the [4Fe-4S] cluster provides an output of single electrons to a flavoprotein which functions as a one-electron acceptor); Hyphomicrobium sp. [Yang 1995]

Natural substrates and products:
- anaerobic and aerobic metabolism of ethylamines, overview; Paracoccus sp., Paracoccus sp. T231 [Kim 2001]
- when Hyphomicrobium X grows anaerobically on dimethylamine as sole carbon source with nitrate as terminal electron acceptor, the organism gets its energy from the oxidation of the amine substrate by dimethylamine dehydrogenase; Hyphomicrobium sp., Hyphomicrobium sp. X [Large 1979]
- dimethylamine + H2O + electron-transfer flavoprotein -> methylamine + formaldehyde + reduced electron-transferring flavoprotein; Pseudomonas putida, Pseudomonas putida ATCC 12633 [Liffourrena 2010]
- dimethylamine + H2O + electron-transferring flavoprotein -> methylamine + formaldehyde + reduced electron-transferring flavoprotein (reverse reaction is catalyzed only under anaerobic growth conditions); Paracoccus sp., Paracoccus sp. T231 [Kim 2001]

Substrates and products:
- cytochrome cCO is not reduced directly by the enzyme; Hyphomicrobium sp., Hyphomicrobium sp. X [Large 1979]
- no reaction with cytochrome c; Hyphomicrobium sp., Hyphomicrobium sp. X [Meiberg 1979]
- no reaction with primary and tertiary amines and quarternary ammonium salts; Hyphomicrobium sp., Hyphomicrobium sp. X [Meiberg 1979]
- diethylamine + H2O + acceptor -> ethylamine + acetaldehyde + reduced acceptor (acceptor: phenazine methosulfate, phenazine ethosulfate, methylene blue, N,N,N,N-tetramethyl-o-phenylenediamine); Hyphomicrobium sp. [Meiberg 1979]
- diethylamine + H2O + acceptor -> ethylamine + acetaldehyde + reduced acceptor (at 78.3% of the activity with dimethylamine); Hyphomicrobium sp. [Meiberg 1979]
- dimethylamine + H2O + 2,6-dichlorophenolindophenol -> methylamine + formaldehyde + reduced 2,6-dichlorophenolindophenol; Paracoccus sp., Paracoccus sp. T231 [Kim 2001]
- dimethylamine + H2O + acceptor -> methylamine + formaldehyde + reduced acceptor (acceptor: phenazine methosulfate, phenazine ethosulfate, methylene blue, N,N,N,N-tetramethyl-o-phenylenediamine); Hyphomicrobium sp., Hyphomicrobium sp. X [Meiberg 1979]
- dimethylamine + H2O + phenazine methosulfate <=> methylamine + formaldehyde + reduced phenazine methosulfate; Hyphomicrobium sp. [Meiberg 1979]
- ethylpropylamine + H2O + acceptor -> ? (acceptor: phenazine methosulfate, phenazine ethosulfate, methylene blue, N,N,N,N-tetramethyl-o-phenylenediamine); Hyphomicrobium sp. [Meiberg 1979]
- ethylpropylamine + H2O + acceptor -> ? (at 6.8% of the activity with dimethylamine); Hyphomicrobium sp. [Meiberg 1979]
- methylethanolamine + H2O + acceptor -> ? (acceptor: phenazine methosulfate, phenazine ethosulfate, methylene blue, N,N,N,N-tetramethyl-o-phenylenediamine); Hyphomicrobium sp. [Meiberg 1979]
- methylethanolamine + H2O + acceptor -> ? (at 54.2% of the activity with dimethylamine); Hyphomicrobium sp. [Meiberg 1979]
- methylethylamine + H2O + acceptor -> ethylamine + formaldehyde + reduced acceptor (acceptor: phenazine methosulfate, phenazine ethosulfate, methylene blue, N,N,N,N-tetramethyl-o-phenylenediamine); Hyphomicrobium sp., Hyphomicrobium sp. X [Meiberg 1979]
- methylethylamine + H2O + acceptor -> ethylamine + formaldehyde + reduced acceptor (at 92.1% of the activity with dimethylamine); Hyphomicrobium sp., Hyphomicrobium sp. X [Meiberg 1979]
- methylpropylamine + H2O + acceptor -> propylamine + formaldehyde + reduced acceptor (acceptor: phenazine methosulfate, phenazine ethosulfate, methylene blue, N,N,N,N-tetramethyl-o-phenylenediamine); Hyphomicrobium sp. [Meiberg 1979]
- methylpropylamine + H2O + acceptor -> propylamine + formaldehyde + reduced acceptor (at 12.9% of the activity with dimethylamine); Hyphomicrobium sp. [Meiberg 1979]
- N,N,N,N-tetramethyl-o-phenylenediamine + H2O + electron-transfer flavoprotein <=> ?; Hyphomicrobium sp. [Meiberg 1979]

Cofactors:
- independent of NADPH; Pseudomonas putida [Liffourrena 2010]
- 2,6-dichlorophenolindophenol; Paracoccus sp. [Kim 2001]
- 6-S-cysteinyl-FMN (contains 6-S-cysteinyl-FMN as coenzyme); Hyphomicrobium sp. [Steenkamp 1979]
- 6-S-cysteinyl-FMN (each subunit contains a covalently bound 6-S-cysteinyl-FMN); Hyphomicrobium sp. [Kasprzak 1983a]
- 6-S-cysteinyl-FMN (the flavin component accepts two electrons from the substrate); Hyphomicrobium sp. [Steenkamp 1982]
- electron-transferring flavoprotein; Paracoccus sp. [Kim 2001]

Metals and ions:
- Iron (contains 4.55 mol of iron and 3.91 mol of sulfur per mol of enzyme); Hyphomicrobium sp. [Steenkamp 1979]
- Iron (contains a [4Fe-4S]cluster that provides an output of single electrons to a flavoprotein which functions as a one-electron acceptor); Hyphomicrobium sp. [Steenkamp 1982]
- Iron (each subunit contains a [4Fe-4S]cluster); Hyphomicrobium sp. [Kasprzak 1983a]
- Iron the enzyme as a possible model for electron transfer in iron-sulfur flavoproteins; Hyphomicrobium sp. [Beinert 1982]

Inhibitors (-):
- Dimethylamine (10 mM, 23% inhibition); Hyphomicrobium sp. [Meiberg 1979]
- methylamine (above 6 mM, slight inhibition); Hyphomicrobium sp. [Meiberg 1979]
- phenazine methosulfate (serves as electron acceptor, maximal activity at 2.4 mM. Above 2.4 mM inhibition); Hyphomicrobium sp. [Meiberg 1979]
- trimethylamine; Hyphomicrobium sp. [Meiberg 1979]

KM:
- 0.0156 mM for Dimethylamine; Hyphomicrobium sp. [Meiberg 1979]
- 0.11 mM for N,N,N,N-tetramethyl-o-phenylenediamine; Hyphomicrobium sp. [Meiberg 1979]
- 1.18 mM for phenazine methosulfate; Hyphomicrobium sp. [Meiberg 1979]

Specific activity:
- 0.3638 µmol/min/mg; Hyphomicrobium sp. [Meiberg 1979]
- 6.3 µmol/min/mg (dimethylamine dehydrogenase activity under anaerobic growth conditions); Paracoccus sp. [Kim 2001]
- 95 µmol/min/mg (dimethylamine monooxygenase activity under aerobic growth conditions); Paracoccus sp. [Kim 2001]

Localisation:
- intracellular; Hyphomicrobium sp. [Kasprzak 1983b]

Source tissue:
- no activity in cells grown on tetradecyltrimethylammonium bromide; Pseudomonas putida [Liffourrena 2010]
- culture condition:dimethylamine-grown cell (anaerobically); Hyphomicrobium sp. [Meiberg 1979]
- culture condition:trimethylamine-grown cell; Pseudomonas putida [Liffourrena 2010]

Subunits:
- x * 70000-80000, SDS-PAGE, disc PAGE in presence of 8 M urea, after carboxymethylation; Hyphomicrobium sp. [Kasprzak 1983a]
- x * 82523, calculation from nucleotide sequence; Hyphomicrobium sp. [Yang 1995]
- dimer (2 * 91000, SDS-PAGE); Hyphomicrobium sp. [Meiberg 1979]

Molecular weight:
- 138000 Da (gel filtration); Hyphomicrobium sp. [Steenkamp 1979]
- 176000 Da (gel filtration); Hyphomicrobium sp. [Meiberg 1979]
- 82523 Da (x * 82523, calculation from nucleotide sequence); Hyphomicrobium sp. [Yang 1995]
- 91000 Da (2 * 91000, SDS-PAGE); Hyphomicrobium sp. [Meiberg 1979]

pH optimum:
- 7.4 (assay at); Pseudomonas putida [Liffourrena 2010]
- 7.7 (assay at); Paracoccus sp. [Kim 2001]
- 8.1; Hyphomicrobium sp. [Meiberg 1979]

Temperature optimum:
- 30 °C (assay at); Paracoccus sp., Pseudomonas putida [Kim 2001, Liffourrena 2010]

Stability:
- freezing in liquid nitrogen results in a complete loss of activity; Hyphomicrobium sp. [Meiberg 1979]

Storage:
- -10°C, 20% v/v ethylene glycol, stable for at least 3 months; Hyphomicrobium sp. [Meiberg 1979]
- 0°C, 3 months without stabilizer, 50% loss of activity; Hyphomicrobium sp. [Meiberg 1979]

Cloning:
- overexpression in Escherichia coli; Hyphomicrobium sp. [Yang 1995]

Purification:
- partial; Hyphomicrobium sp. [Meiberg 1979]

Names used:
- dimethylamine monooxygenase; Paracoccus sp. [Kim 2001]

Organism:
- X [Beinert 1982]

References:
[Yang 1995] Yang, C.C.; Packman, L.C.; Scrutton, N.S. The primary structure of Hyphomicrobium X dimethylamine dehydrogenase. Relationship to trimethylamine dehydrogenase and implications for substrate recognition (1995), Eur. J. Biochem., 232, 264-271.
[Steenkamp 1982] Steenkamp, D.J.; Beinert, H. Mechanistic studies on the dehydrogenases of methylotrophic bacteria. 2. Kinetic studies on the intramolecular electron transfer in trimethylamine and dimethylamine dehydrogenase (1982), Biochem. J., 207, 241-252.
[Kasprzak 1983a] Kasprzak, A.A.; Papas, E.J.; Steenkamp, D.J. Identity of the subunits and the stoicheiometry of prosthetic groups in trimethylamine dehydrogenase and dimethylamine dehydrogenase (1983), Biochem. J., 211, 535-541.
[Meiberg 1979] Meiberg, J.B.M.; Harder, W. Dimethylamine dehydrogenase from Hyphomicrobium X: purification and some properties of a new enzyme that oxidizes secondary amines (1979), J. Gen. Microbiol., 115, 49-58.
[Steenkamp 1979] Steenkamp, D.J. Identification of the prosthetic groups of dimethylamine dehydrogenase from Hyphomicrobium X (1979), Biochem. Biophys. Res. Commun., 88, 244-250.
[Large 1979] Large, P.J.; Meiberg, J.B.M.; Harder, W. Cytochrome cCO is not a primary electron acceptor for the amine dehydrogenases of Hyphomicrobium X (1979), FEMS Microbiol. Lett., 5, 281-286.
[Beinert 1982] Beinert, H.; Shaw, R.W.; Steenkamp, D.J.; Singer, T.P.; Stevenson, R.; Dunham, W.R.; Sands, R.H. Dehydrogenases of methylotrophic bacteria as possible models for electron transfer in iron-sulfur flavoproteins (1982), Dev. Biochem., 21, 727-735.
[Kasprzak 1983b] Kasprzak, A.A.; Steenkamp, D.J. Localization of the major dehydrogenases in two methylotrophs by radiochemical labeling (1983), J. Bacteriol., 156, 348-353.
[Kim 2001] Kim, S.G.; Bae, H.S.; Lee, S.T. A novel denitrifying bacterial isolate that degrades trimethylamine both aerobically and anaerobically via two different pathways (2001), Arch. Microbiol., 176, 271-277.
[Liffourrena 2010] Liffourrena, A.S.; Salvano, M.A.; Lucchesi, G.I. Pseudomonas putida A ATCC 12633 oxidizes trimethylamine aerobically via two different pathways (2010), Arch. Microbiol., 192, 471-476.